# Transient receptor potential cation channel subfamily M member 1 (gene TRPM1, UniProt Q7Z4N2, HMDBP08080, locus 15q13.3); also called LTrpC1, Long transient receptor potential channel 1, Melastatin-1

Organism: Homo sapiens
Location: Cell membrane; Multi-pass membrane protein (Potential)
General function: Involved in ion channel activity
Specific function: Cation channel essential for the depolarizing photoresponse of retinal ON bipolar cells. It is part of the GRM6 signaling cascade. May play a role in metastasis suppression. May act as a spontaneously active, calcium-permeable plasma membrane channel
Domains: Ion_trans (PF00520)

## Associated metabolites
Calcium; L-Proline; 4-Hydroxyproline

## Gene Ontology
Component: membrane; cell part
Function: transmembrane transporter activity; ion channel activity; ion transmembrane transporter activity; substrate-specific transmembrane transporter activity; transporter activity
Process: ion transport; transmembrane transport; transport; establishment of localization

## References
PMID 17081983, PMID 16572171, PMID 9806836, PMID 9537257, PMID 11112417, PMID 11535825, PMID 19878917, PMID 19896109, PMID 19896113